Glycolysis in Hydrogenovibrio crunogenus (strain DSM 25203 / XCL-2) (Thiomicrospira crunogena)

Class: Carbohydrate degradation

Sub-pathway: D-glyceraldehyde 3-phosphate and glycerone phosphate from D-glucose
Step 2 of 4: Glucose-6-phosphate isomerase, gene pgi (Tcr_0608), UniProt Q31I19, EC 5.3.1.9
  alpha-D-glucose 6-phosphate = beta-D-fructose 6-phosphate [RHEA:11816]
  Location: Cytoplasm
  Function: Catalyzes the reversible isomerization of glucose-6-phosphate to fructose-6-phosphate.
  Evidence for the pathway: by sequence model

Sub-pathway: D-glyceraldehyde 3-phosphate from glycerone phosphate
Step 1 of 1: Triosephosphate isomerase, gene tpiA (Tcr_0815), UniProt Q31HG2, EC 5.3.1.1
  D-glyceraldehyde 3-phosphate = dihydroxyacetone phosphate [RHEA:18585]
  Location: Cytoplasm
  Evidence for the pathway: by sequence model

Sub-pathway: pyruvate from D-glyceraldehyde 3-phosphate
Step 3 of 5: 2,3-bisphosphoglycerate-independent phosphoglycerate mutase, gene gpmI (Tcr_1956), UniProt Q31E77, EC 5.4.2.12
  (2R)-2-phosphoglycerate = (2R)-3-phosphoglycerate [RHEA:15901]
  Cofactors: Mn(2+)
  Function: Catalyzes the interconversion of 2-phosphoglycerate and 3-phosphoglycerate.
  Evidence for the pathway: by sequence model
Step 4 of 5: Enolase, gene eno (Tcr_1260), UniProt Q31G68, EC 4.2.1.11
  (2R)-2-phosphoglycerate = phosphoenolpyruvate + H2O [RHEA:10164]
  Cofactors: Mg(2+)
  Location: Cytoplasm. Secreted. Cell surface
  Function: Catalyzes the reversible conversion of 2-phosphoglycerate (2-PG) into phosphoenolpyruvate (PEP). It is essential for the degradation of carbohydrates via glycolysis.
  Evidence for the pathway: by sequence model
